Dynamic Fas signaling network regulates neural stem cell proliferation and memory enhancement
Dynamic Fas signaling network regulates neural stem cell proliferation and memory enhancement. Seokhwi Kim, et al. Sci Adv. 2020 Apr;6(17):eaaz9691. PMC7176421, F6

(A) Summary of the molecular dynamics of Fas signaling in the DG upon optogenetic Fas activation. Transient Fas activation in immature neurons of the DG induces activation of the mTOR pathway in these cells. Prolonged activation results increases pErk in neural stem cells through BDNF secreted from Fas-activated immature neurons. NSC, neural stem cell; IN, immature neuron; MN, mature neuron. (B) Summary of the histological and behavioral outcomes observed following repetitive activation of Fas signaling in the DG. Repetitive activation of the Fas–mTOR (immature neuron)–BDNF VI–pErk (neural stem cell) paracrine pathway in the DG induces the proliferation of neural stem cells and transiently increases spatial working memory.

Text mining of the figure suggests these Homo sapiens genes: FAS, MTOR, BDNF
